Alpha6 Beta4 Integrin
Organism: Homo sapiens
Source: NetPath pathway

Members (75):
1. ABL1, AKT1, AR, BAD, CASP3, CD151, CLCA1, CLCA2, COL17A1, DSP, DST, EGFR, EIF4E, EIF4EBP1, EIF6, EPHB2, ERBB2, FOS, FYN, GAB1, GRB2, HRAS, IRS1, IRS2, ITGA6, ITGB4, JUN, LAMA1, LAMA2, LAMA3, LAMA5, LAMB1, LAMB2, LAMB3, LAMC1, MAPK1, MAPK14, MAPK3, MAPK8, MET, MST1R, MTOR, MYC, MYLK3, NTN1, PAK1, PIK3CA, PIK3CB, PIK3CD, PIK3CG
2. PIK3R1, PIK3R2, PIK3R3, PLEC, PRKCA, PRKCD, PTK2, PTPN11, RAC1, RHOA, RPSA, RTKN, SFN, SHC1, SMAD2, SMAD3, SRC, TP73, VIM, YES1, YWHAE, YWHAH, YWHAQ, YWHAZ, ZNF7